8 reactions in ModelSEED biochemistry, ordered through shared intermediates.

1. H2O + Acetyl-CoA + 4-methylthio 2-oxobutyrate <=> CoA + H+ + 2-(2'-Methylthio)ethylmalate
  acetyl-CoA:4-methylthio-2-oxobutanoate C-acetyltransferase (thioester-hydrolysing, carboxymethyl-forming), rxn14004; EC 2.3.3.-; dG'0 -8.1 +/- 0.4 kcal/mol (eQuilibrator)
2. 2-(2'-Methylthio)ethylmalate <=> H2O + 2-[(2'-methylsulfanyl)ethyl]maleate
  unnamed reaction, rxn46433; dG'0 1.6 +/- 0.5 kcal/mol (eQuilibrator)
3. H2O + 2-[(2'-methylsulfanyl)ethyl]maleate <=> 3-(2'-Methylthio)ethylmalate
  unnamed reaction, rxn48196; dG'0 0.2 +/- 0.5 kcal/mol (eQuilibrator)
4. 3-(2'-Methylthio)ethylmalate => CO2 + H+ + 2-Oxo-5-methylthiopentanoic acid
  3-(2'-methylthio)ethylmalate oxidoreductase (decarboxylating), rxn14172; EC 1.1.1.-
5. 2-Oxo-5-methylthiopentanoic acid + Amino-Acids-20 <=> Homomethionine + 2-Oxo-carboxylates
  RXN-2205.c, rxn23780; EC 2.6.1.-
6. L-Methionine + 2-Oxo-carboxylates <=> 4-methylthio 2-oxobutyrate + Amino-Acids-20
  L-methionine:2-oxo-acid aminotransferase, rxn20668; EC 2.6.1.88
7. H+ + 2-[2-(methylsulfanyl)ethyl]-3-oxobutanedioate => CO2 + 2-Oxo-5-methylthiopentanoic acid
  unnamed reaction, rxn43041
8. NAD + 3-(2'-Methylthio)ethylmalate <=> NADH + H+ + 2-[2-(methylsulfanyl)ethyl]-3-oxobutanedioate
  unnamed reaction, rxn43712; dG'0 6.4 +/- 0.3 kcal/mol (eQuilibrator)

These steps belong to the MetaCyc pathway L-homomethionine biosynthesis.
Classes: Other Amino Acid Biosynthesis; Amino Acid Biosynthesis